Text mining of the figure suggests these Homo sapiens genes: TEAD4, TEAD3, TEAD1, TEAD2

Caption: The role of YAP/TAZ in fibroblast-like synovial cells (FLS) and its related signaling pathway involved in RA. General speaking, the activation of YAP/TAZ could regulate the pathological progress of RA via inhibiting the autophagy process or promoting apoptosis activity. Furthermore, YAP/TAZ also have an influence on the inflammatory response in RA through the TGF-β signaling pathway
Paper: The Hippo-YAP Signaling Pathway in Osteoarthritis and Rheumatoid Arthritis. Min Li, et al. J Inflamm Res. 2024;17(NA). PMC10891274, F2
Pathway figure: YAP/TAZ in fibroblast-like synovial cells (FLS) and its related signaling pathway involved in RA
